Reaction: ATP + D-Glucose 1-phosphate <-> Diphosphate + ADP alpha-D-glucoside (SABIO-RK)

Arabidopsis thaliana: glucose-1-phosphate adenylyltransferase (EC 2.7.7.27).
  - ADP alpha-D-glucoside + Diphosphate => ATP + D-Glucose 1-phosphate; rate law Hill Cooperativity; recombinant; pH 7.9, 37 °C; concentration(Glycerate 3-phosphate) 0 to 0.02 M, S_half(Glycerate 3-phosphate) 0.0012 ± 9e-05 M, concentration(Diphosphate) 0.001 M, concentration(ADP alpha-D-glucoside) 0.002 M, Hill coefficient(Glycerate 3-phosphate) 1.8
  - D-Glucose 1-phosphate + ATP => ADP alpha-D-glucoside + Diphosphate; rate law Hill Cooperativity; recombinant; pH 7.9, 37 °C; Hill coefficient(ATP) 1.5, concentration(Glycerate 3-phosphate) 0.02 M, S_half(ATP) 0.000402 ± 4e-05 M, concentration(D-Glucose 1-phosphate) 0.0005 M, concentration(ATP) 0 to 0.0015 M
  - D-Glucose 1-phosphate + ATP => ADP alpha-D-glucoside + Diphosphate; rate law Hill Cooperativity; recombinant; pH 7.9, 37 °C; concentration(Glycerate 3-phosphate) 0.0001 M, concentration(ATP) 0 to 0.0015 M, S_half(ATP) 6.7e-05 ± 8e-06 M, concentration(D-Glucose 1-phosphate) 0.0005 M, Hill coefficient(ATP) 1
  - D-Glucose 1-phosphate + ATP => Diphosphate + ADP alpha-D-glucoside; rate law Hill Cooperativity; recombinant; pH 7.9, 37 °C; S_half(ATP) 0.000575 ± 3e-05 M, Hill coefficient(ATP) 1.6, concentration(Glycerate 3-phosphate) 0.004 M, concentration(ATP) 0 to 0.0015 M, concentration(D-Glucose 1-phosphate) 0.0005 M
  - ATP + D-Glucose 1-phosphate => ADP alpha-D-glucoside + Diphosphate; rate law Hill Cooperativity; recombinant; pH 7.9, 37 °C; concentration(ATP) 0 to 0.0015 M, Hill coefficient(ATP) 1.4, concentration(D-Glucose 1-phosphate) 0.0005 M, S_half(ATP) 9.4e-05 ± 8e-06 M, concentration(Glycerate 3-phosphate) 0.002 M
  - D-Glucose 1-phosphate + ATP => Diphosphate + ADP alpha-D-glucoside; rate law Hill Cooperativity; recombinant; pH 7.9, 37 °C; concentration(D-Glucose 1-phosphate) 0.0005 M, Hill coefficient(ATP) 1.2, concentration(Glycerate 3-phosphate) 0.001 M, S_half(ATP) 0.000118 ± 1e-05 M, concentration(ATP) 0 to 0.0015 M
  - D-Glucose 1-phosphate + ATP => Diphosphate + ADP alpha-D-glucoside; rate law Hill Cooperativity; recombinant; pH 7.9, 37 °C; concentration(Glycerate 3-phosphate) 0.0001 M, concentration(ATP) 0.0015 M, Hill coefficient(D-Glucose 1-phosphate) 1, S_half(D-Glucose 1-phosphate) 1.9e-05 ± 1e-06 M, concentration(D-Glucose 1-phosphate) 0 to 0.0005 M
  - D-Glucose 1-phosphate + ATP => Diphosphate + ADP alpha-D-glucoside; rate law Hill Cooperativity; recombinant; pH 7.9, 37 °C; concentration(D-Glucose 1-phosphate) 0 to 0.0005 M, Hill coefficient(D-Glucose 1-phosphate) 1, concentration(ATP) 0.0015 M, S_half(D-Glucose 1-phosphate) 5.2e-05 ± 7e-06 M, concentration(Glycerate 3-phosphate) 0.002 M
  - ATP + D-Glucose 1-phosphate => Diphosphate + ADP alpha-D-glucoside; rate law Hill Cooperativity; recombinant; pH 7.9, 37 °C; concentration(Glycerate 3-phosphate) 0.001 M, S_half(D-Glucose 1-phosphate) 6e-05 ± 8e-06 M, concentration(ATP) 0.0015 M, concentration(D-Glucose 1-phosphate) 0 to 0.0005 M, Hill coefficient(D-Glucose 1-phosphate) 0.9
  - ADP alpha-D-glucoside + Diphosphate => ATP + D-Glucose 1-phosphate; rate law Hill Cooperativity; recombinant; pH 7.9, 37 °C; S_half(Glycerate 3-phosphate) 0.000219 ± 2.4e-05 M, Hill coefficient(Glycerate 3-phosphate) 0.8, concentration(Diphosphate) 0.001 M, concentration(ADP alpha-D-glucoside) 0.002 M, concentration(Glycerate 3-phosphate) 0 to 0.02 M
  - Diphosphate + ADP alpha-D-glucoside => ATP + D-Glucose 1-phosphate; rate law Hill Cooperativity; recombinant; pH 7.9, 37 °C; concentration(Diphosphate) 0.001 M, concentration(ADP alpha-D-glucoside) 0.002 M, Hill coefficient(Glycerate 3-phosphate) 0.9, concentration(Glycerate 3-phosphate) 0 to 0.02 M, S_half(Glycerate 3-phosphate) 3e-05 ± 3e-06 M
  - Diphosphate + ADP alpha-D-glucoside => ATP + D-Glucose 1-phosphate; rate law Hill Cooperativity with inhibition; recombinant; pH 7.9, 37 °C; concentration(Diphosphate) 0.001 M, concentration(ADP alpha-D-glucoside) 0.002 M, S_half(Glycerate 3-phosphate) 1.9e-05 ± 1.9e-06 M, concentration(Phosphate) 0.0002 M, concentration(Glycerate 3-phosphate) 0 to 0.02 M, Hill coefficient(Glycerate 3-phosphate) 1.9
  - ADP alpha-D-glucoside + Diphosphate => D-Glucose 1-phosphate + ATP; rate law Hill Cooperativity with inhibition; recombinant; pH 7.9, 37 °C; concentration(ADP alpha-D-glucoside) 0.002 M, concentration(Phosphate) 0.0002 M, concentration(Diphosphate) 0.001 M, Hill coefficient(Glycerate 3-phosphate) 0.9, concentration(Glycerate 3-phosphate) 0 to 0.02 M, S_half(Glycerate 3-phosphate) 0.00082 ± 0.00012 M
  - Diphosphate + ADP alpha-D-glucoside => ATP + D-Glucose 1-phosphate; rate law Hill Cooperativity with inhibition; recombinant; pH 7.9, 37 °C; Hill coefficient(Glycerate 3-phosphate) 0.8, concentration(Diphosphate) 0.001 M, concentration(Phosphate) 0.0002 M, concentration(ADP alpha-D-glucoside) 0.002 M, S_half(Glycerate 3-phosphate) 0.000105 ± 2.5e-05 M, concentration(Glycerate 3-phosphate) 0 to 0.02 M
  - ADP alpha-D-glucoside + Diphosphate => ATP + D-Glucose 1-phosphate; rate law Hill Cooperativity with inhibition; recombinant; pH 7.9, 37 °C; concentration(Glycerate 3-phosphate) 0 to 0.02 M, concentration(ADP alpha-D-glucoside) 0.002 M, concentration(Phosphate) 0.0002 M, concentration(Diphosphate) 0.001 M, S_half(Glycerate 3-phosphate) 0.00011 ± 8e-06 M, Hill coefficient(Glycerate 3-phosphate) 1
  - D-Glucose 1-phosphate + ATP => Diphosphate + ADP alpha-D-glucoside; rate law Hill Cooperativity with inhibition; recombinant; pH 7.9, 37 °C; concentration(Glycerate 3-phosphate) 0 to 0.02 M, concentration(Phosphate) 0.0002 M, S_half(Glycerate 3-phosphate) 9.4e-05 ± 9e-06 M, Hill coefficient(Glycerate 3-phosphate) 1.4, concentration(D-Glucose 1-phosphate) 0.0005 M, concentration(ATP) 0.0015 M
  - ATP + D-Glucose 1-phosphate => ADP alpha-D-glucoside + Diphosphate; rate law Hill Cooperativity with inhibition; recombinant; pH 7.9, 37 °C; concentration(D-Glucose 1-phosphate) 0.0005 M, S_half(Glycerate 3-phosphate) 0.00046 ± 0.0001 M, concentration(Glycerate 3-phosphate) 0 to 0.02 M, concentration(ATP) 0.0015 M, Hill coefficient(Glycerate 3-phosphate) 1.2, concentration(Phosphate) 0.0002 M
  - D-Glucose 1-phosphate + ATP => ADP alpha-D-glucoside + Diphosphate; rate law Hill Cooperativity with inhibition; recombinant; pH 7.9, 37 °C; Hill coefficient(Glycerate 3-phosphate) 1.5, concentration(ATP) 0.0015 M, S_half(Glycerate 3-phosphate) 0.0017 ± 0.0001 M, concentration(Glycerate 3-phosphate) 0 to 0.02 M, concentration(Phosphate) 0.002 M, concentration(D-Glucose 1-phosphate) 0.0005 M
  - D-Glucose 1-phosphate + ATP => ADP alpha-D-glucoside + Diphosphate; rate law Hill Cooperativity with inhibition; recombinant; pH 7.9, 37 °C; S_half(Glycerate 3-phosphate) 0.0027 ± 0.0001 M, concentration(ATP) 0.0015 M, Hill coefficient(Glycerate 3-phosphate) 2.7, concentration(Phosphate) 0.002 M, concentration(Glycerate 3-phosphate) 0 to 0.02 M, concentration(D-Glucose 1-phosphate) 0.0005 M
  - ATP + D-Glucose 1-phosphate => ADP alpha-D-glucoside + Diphosphate; rate law Hill Cooperativity with inhibition; recombinant; pH 7.9, 37 °C; concentration(Phosphate) 0.002 M, concentration(D-Glucose 1-phosphate) 0.0005 M, S_half(Glycerate 3-phosphate) 0.0105 ± 0.0016 M, Hill coefficient(Glycerate 3-phosphate) 1.5, concentration(Glycerate 3-phosphate) 0 to 0.02 M, concentration(ATP) 0.0015 M
  - ATP + D-Glucose 1-phosphate => Diphosphate + ADP alpha-D-glucoside; rate law Hill Cooperativity with inhibition; recombinant; pH 7.9, 37 °C; concentration(D-Glucose 1-phosphate) 0.0005 M, concentration(Glycerate 3-phosphate) 0 to 0.02 M, concentration(Phosphate) 0.002 M, concentration(ATP) 0.0015 M, Hill coefficient(Glycerate 3-phosphate) 2.9, S_half(Glycerate 3-phosphate) 0.0016 ± 0.0001 M
  - D-Glucose 1-phosphate + ATP => Diphosphate + ADP alpha-D-glucoside; rate law Hill Cooperativity; recombinant; pH 7.9, 37 °C; concentration(Glycerate 3-phosphate) 0 to 0.02 M, S_half(Glycerate 3-phosphate) 1.8e-05 ± 4e-06 M, Hill coefficient(Glycerate 3-phosphate) 0.8, concentration(ATP) 0.0015 M, concentration(D-Glucose 1-phosphate) 0.0005 M
Arabidopsis thaliana: glucose-1-phosphate adenylyltransferase (EC 2.7.7.27), APS1 (P55228). Source: The different large subunit isoforms of Arabidopsis thaliana ADP-glucose pyrophosphorylase confer distinct kinetic and regulatory properties to the heterotetrameric enzyme (PMID 12748181).
  - ATP + D-Glucose 1-phosphate => Diphosphate + ADP alpha-D-glucoside; activated by Glycerate 3-phosphate; rate law Hill Cooperativity; recombinant; pH 7.9, 37 °C; Hill coefficient(D-Glucose 1-phosphate) 0.9, concentration(D-Glucose 1-phosphate) 0 to 0.0005 M, concentration(Glycerate 3-phosphate) 0.02 M, S_half(D-Glucose 1-phosphate) 7.6e-05 ± 1.8e-05 M, concentration(ATP) 0.0015 M
  - Diphosphate + ADP alpha-D-glucoside => ATP + D-Glucose 1-phosphate; activated by Glycerate 3-phosphate; inhibited by Phosphate; rate law Hill Cooperativity with inhibition; recombinant; pH 7.9, 37 °C; concentration(Phosphate) 0.0002 M, S_half(Glycerate 3-phosphate) 0.0056 ± 0.00029 M, concentration(ADP alpha-D-glucoside) 0.002 M, concentration(Glycerate 3-phosphate) 0 to 0.02 M, concentration(Diphosphate) 0.001 M, Hill coefficient(Glycerate 3-phosphate) 2.5
  - D-Glucose 1-phosphate + ATP => Diphosphate + ADP alpha-D-glucoside; activated by Glycerate 3-phosphate; inhibited by Phosphate; rate law Hill Cooperativity with inhibition; recombinant; pH 7.9, 37 °C; concentration(Phosphate) 0.0002 M, concentration(ATP) 0.0015 M, concentration(D-Glucose 1-phosphate) 0.0005 M, Hill coefficient(Glycerate 3-phosphate) 2.3, concentration(Glycerate 3-phosphate) 0 to 0.02 M, S_half(Glycerate 3-phosphate) 0.0139 ± 0.0018 M
  - D-Glucose 1-phosphate + ATP => Diphosphate + ADP alpha-D-glucoside; activated by Glycerate 3-phosphate; rate law Hill Cooperativity; recombinant; pH 7.9, 37 °C; S_half(Glycerate 3-phosphate) 0.0057 ± 0.0005 M, concentration(Glycerate 3-phosphate) 0 to 0.02 M, concentration(D-Glucose 1-phosphate) 0.0005 M, Hill coefficient(Glycerate 3-phosphate) 1.6, concentration(ATP) 0.0015 M
Arabidopsis thaliana: glucose-1-phosphate adenylyltransferase (EC 2.7.7.27), APS1 (P55228), ADG2 (P55229). Source: The different large subunit isoforms of Arabidopsis thaliana ADP-glucose pyrophosphorylase confer distinct kinetic and regulatory properties to the heterotetrameric enzyme (PMID 12748181).
  - Diphosphate + ADP alpha-D-glucoside => ATP + D-Glucose 1-phosphate; activated by Glycerate 3-phosphate; rate law Hill Cooperativity; recombinant; pH 7.9, 37 °C; concentration(ADP alpha-D-glucoside) 0.002 M, S_half(Glycerate 3-phosphate) 1.7e-06 ± 5e-07 M, Hill coefficient(Glycerate 3-phosphate) 1, concentration(Glycerate 3-phosphate) 0 to 0.02 M, concentration(Diphosphate) 0.001 M
  - Diphosphate + ADP alpha-D-glucoside => D-Glucose 1-phosphate + ATP; activated by Glycerate 3-phosphate; inhibited by Phosphate; rate law Hill Cooperativity with inhibition; recombinant; pH 7.9, 37 °C; concentration(ADP alpha-D-glucoside) 0.002 M, S_half(Glycerate 3-phosphate) 0.00048 ± 5e-06 M, concentration(Glycerate 3-phosphate) 0 to 0.02 M, Hill coefficient(Glycerate 3-phosphate) 2.7, concentration(Phosphate) 0.002 M, concentration(Diphosphate) 0.001 M
Arabidopsis thaliana: glucose-1-phosphate adenylyltransferase (EC 2.7.7.27), APS1 (P55228), APL2 (P55230). Source: The different large subunit isoforms of Arabidopsis thaliana ADP-glucose pyrophosphorylase confer distinct kinetic and regulatory properties to the heterotetrameric enzyme (PMID 12748181).
  - D-Glucose 1-phosphate + ATP => ADP alpha-D-glucoside + Diphosphate; activated by Glycerate 3-phosphate; rate law Hill Cooperativity; recombinant; pH 7.9, 37 °C; S_half(D-Glucose 1-phosphate) 8.5e-05 ± 1.4e-05 M, Hill coefficient(D-Glucose 1-phosphate) 0.9, concentration(Glycerate 3-phosphate) 0.004 M, concentration(D-Glucose 1-phosphate) 0 to 0.0005 M, concentration(ATP) 0.0015 M
  - Diphosphate + ADP alpha-D-glucoside => ATP + D-Glucose 1-phosphate; activated by Glycerate 3-phosphate; inhibited by Phosphate; rate law Hill Cooperativity with inhibition; recombinant; pH 7.9, 37 °C; concentration(Phosphate) 0.002 M, concentration(ADP alpha-D-glucoside) 0.002 M, concentration(Diphosphate) 0.001 M, Hill coefficient(Glycerate 3-phosphate) 1.5, concentration(Glycerate 3-phosphate) 0 to 0.02 M, S_half(Glycerate 3-phosphate) 0.00695 ± 0.00159 M
  - D-Glucose 1-phosphate + ATP => ADP alpha-D-glucoside + Diphosphate; activated by Glycerate 3-phosphate; inhibited by Phosphate; rate law Hill Cooperativity with inhibition; recombinant; pH 7.9, 37 °C; concentration(Phosphate) 0.0002 M, concentration(ATP) 0.0015 M, concentration(D-Glucose 1-phosphate) 0.0005 M, Hill coefficient(Glycerate 3-phosphate) 1.3, S_half(Glycerate 3-phosphate) 0.00154 ± 0.00027 M, concentration(Glycerate 3-phosphate) 0 to 0.02 M
  - ATP + D-Glucose 1-phosphate => ADP alpha-D-glucoside + Diphosphate; activated by Glycerate 3-phosphate; rate law Hill Cooperativity; recombinant; pH 7.9, 37 °C; Hill coefficient(Glycerate 3-phosphate) 0.9, concentration(ATP) 0.0015 M, S_half(Glycerate 3-phosphate) 0.00087 ± 0.00011 M, concentration(Glycerate 3-phosphate) 0 to 0.02 M, concentration(D-Glucose 1-phosphate) 0.0005 M
Arabidopsis thaliana: glucose-1-phosphate adenylyltransferase (EC 2.7.7.27), APS1 (P55228), APL3 (P55231). Source: The different large subunit isoforms of Arabidopsis thaliana ADP-glucose pyrophosphorylase confer distinct kinetic and regulatory properties to the heterotetrameric enzyme (PMID 12748181).
  - ADP alpha-D-glucoside + Diphosphate => ATP + D-Glucose 1-phosphate; activated by Glycerate 3-phosphate; rate law Hill Cooperativity; recombinant; pH 7.9, 37 °C; Hill coefficient(Glycerate 3-phosphate) 0.6, concentration(Glycerate 3-phosphate) 0 to 0.02 M, concentration(ADP alpha-D-glucoside) 0.002 M, S_half(Glycerate 3-phosphate) 2.9e-05 ± 9e-06 M, concentration(Diphosphate) 0.001 M
  - ADP alpha-D-glucoside + Diphosphate => D-Glucose 1-phosphate + ATP; activated by Glycerate 3-phosphate; inhibited by Phosphate; rate law Hill Cooperativity with inhibition; recombinant; pH 7.9, 37 °C; concentration(Phosphate) 0.002 M, concentration(ADP alpha-D-glucoside) 0.002 M, concentration(Glycerate 3-phosphate) 0 to 0.02 M, concentration(Diphosphate) 0.001 M, Hill coefficient(Glycerate 3-phosphate) 1, S_half(Glycerate 3-phosphate) 0.00029 ± 4.8e-05 M
  - ATP + D-Glucose 1-phosphate => ADP alpha-D-glucoside + Diphosphate; activated by Glycerate 3-phosphate; inhibited by Phosphate; rate law Hill Cooperativity with inhibition; recombinant; pH 7.9, 37 °C; Hill coefficient(Glycerate 3-phosphate) 1.4, S_half(Glycerate 3-phosphate) 0.0007 ± 0.0001 M, concentration(ATP) 0.0015 M, concentration(Glycerate 3-phosphate) 0 to 0.02 M, concentration(Phosphate) 0.0002 M, concentration(D-Glucose 1-phosphate) 0.0005 M
  - ATP + D-Glucose 1-phosphate => ADP alpha-D-glucoside + Diphosphate; activated by Glycerate 3-phosphate; rate law Hill Cooperativity; recombinant; pH 7.9, 37 °C; S_half(Glycerate 3-phosphate) 0.00034 ± 9e-05 M, concentration(D-Glucose 1-phosphate) 0.0005 M, concentration(ATP) 0.0015 M, Hill coefficient(Glycerate 3-phosphate) 0.8, concentration(Glycerate 3-phosphate) 0 to 0.02 M
Arabidopsis thaliana: glucose-1-phosphate adenylyltransferase (EC 2.7.7.27), APS1 (P55228), At2g21590 (Q9SIK1). Source: The different large subunit isoforms of Arabidopsis thaliana ADP-glucose pyrophosphorylase confer distinct kinetic and regulatory properties to the heterotetrameric enzyme (PMID 12748181).
  - ADP alpha-D-glucoside + Diphosphate => ATP + D-Glucose 1-phosphate; activated by Glycerate 3-phosphate; inhibited by Phosphate; rate law Hill Cooperativity with inhibition; recombinant; pH 7.9, 37 °C; concentration(Glycerate 3-phosphate) 0 to 0.02 M, concentration(ADP alpha-D-glucoside) 0.002 M, S_half(Glycerate 3-phosphate) 0.0008 ± 0.000167 M, concentration(Phosphate) 0.002 M, concentration(Diphosphate) 0.001 M, Hill coefficient(Glycerate 3-phosphate) 1.2
  - D-Glucose 1-phosphate + ATP => Diphosphate + ADP alpha-D-glucoside; activated by Glycerate 3-phosphate; rate law Hill Cooperativity; recombinant; pH 7.9, 37 °C; Hill coefficient(Glycerate 3-phosphate) 0.8, S_half(Glycerate 3-phosphate) 0.00016 ± 3e-05 M, concentration(D-Glucose 1-phosphate) 0.0005 M, concentration(Glycerate 3-phosphate) 0 to 0.02 M, concentration(ATP) 0.0015 M
Solanum tuberosum: glucose-1-phosphate adenylyltransferase (EC 2.7.7.27). Source: Pyrophosphorylases in Solanum tuberosum: II. CATALYTIC PROPERTIES AND REGULATION OF ADP-GLUCOSE AND UDP-GLUCOSE PYROPHOSPHORYLASE ACTIVITIES IN POTATOES (PMID 16662027).
  - ADP alpha-D-glucoside + Diphosphate => ATP + D-Glucose 1-phosphate; tissue tuber
  - ADP alpha-D-glucoside + Diphosphate => ATP + D-Glucose 1-phosphate; tissue tuber; rate law Michaelis-Menten; pH 7.5, 37 °C; Vmax 1.5e-06 mol s^-1 g^-1, concentration(unknown compound) 8.333e-08 to 8.334e-07 katal l^-1, concentration(Diphosphate) 0.0001 to 0.0015 M, Km(Diphosphate) 0.00018 M, concentration(ADP alpha-D-glucoside) 0.002 M
  - Diphosphate + ADP alpha-D-glucoside => ATP + D-Glucose 1-phosphate; tissue tuber; activated by Glycerate 3-phosphate; rate law Michaelis-Menten; pH 7.5, 37 °C; concentration(Diphosphate) 0.0015 M, Km(ADP alpha-D-glucoside) 0.00024 M, concentration(ADP alpha-D-glucoside) 0.0002 to 0.002 M, concentration(unknown compound) 8.333e-08 to 8.334e-07 katal l^-1, Vmax 7.333e-06 mol s^-1 g^-1, concentration(Glycerate 3-phosphate) 0.0001 M
  - Diphosphate + ADP alpha-D-glucoside => ATP + D-Glucose 1-phosphate; tissue tuber; activated by Glycerate 3-phosphate; rate law Michaelis-Menten; pH 7.5, 37 °C; concentration(Glycerate 3-phosphate) 0.0001 M, concentration(Diphosphate) 0.0001 to 0.0015 M, concentration(ADP alpha-D-glucoside) 0.002 M, Km(ADP alpha-D-glucoside) 0.0001 M, Vmax 5.5e-06 mol s^-1 g^-1, concentration(unknown compound) 8.333e-08 to 8.334e-07 katal l^-1
  - ADP alpha-D-glucoside + Diphosphate => D-Glucose 1-phosphate + ATP; tissue tuber
  - Diphosphate + ADP alpha-D-glucoside => D-Glucose 1-phosphate + ATP; tissue tuber; rate law Michaelis-Menten; pH 7.5, 37 °C; concentration(unknown compound) 8.333e-08 to 8.334e-07 katal l^-1, Vmax 5.167e-06 mol s^-1 g^-1, concentration(Diphosphate) 0.0001 to 0.0015 M, Km(Diphosphate) 0.00526 M, concentration(ADP alpha-D-glucoside) 0.002 M
  - ADP alpha-D-glucoside + Diphosphate => D-Glucose 1-phosphate + ATP; tissue tuber; activated by Glycerate 3-phosphate; rate law Michaelis-Menten; pH 7.5, 37 °C; concentration(ADP alpha-D-glucoside) 0.0002 to 0.002 M, concentration(Glycerate 3-phosphate) 0.0001 M, Vmax 1.483e-05 mol s^-1 g^-1, Km(ADP alpha-D-glucoside) 0.00059 M, concentration(Diphosphate) 0.0015 M, concentration(unknown compound) 8.333e-08 to 8.334e-07 katal l^-1
  - Diphosphate + ADP alpha-D-glucoside => ATP + D-Glucose 1-phosphate; tissue tuber; activated by Glycerate 3-phosphate; rate law Michaelis-Menten; pH 7.5, 37 °C; Km(Diphosphate) 0.0001 M, concentration(Diphosphate) 0.0001 to 0.0015 M, Vmax 1.25e-05 mol s^-1 g^-1, concentration(ADP alpha-D-glucoside) 0.002 M, concentration(Glycerate 3-phosphate) 0.0001 M, concentration(unknown compound) 8.333e-08 to 8.334e-07 katal l^-1
  - Diphosphate + ADP alpha-D-glucoside => D-Glucose 1-phosphate + ATP; tissue tuber
  - Diphosphate + ADP alpha-D-glucoside => D-Glucose 1-phosphate + ATP; tissue tuber; activated by Phosphoenolpyruvate; rate law Activation; pH 7.5, 37 °C; concentration(ADP alpha-D-glucoside) 0.002 M, Activation constant(Phosphoenolpyruvate) 6.2e-05 M, concentration(Diphosphate) 0.0015 M, concentration(Phosphoenolpyruvate) 0.002 M, concentration(unknown compound) 1.25e-07 katal l^-1, Vmax 4.65e-06 mol s^-1 g^-1
  - ADP alpha-D-glucoside + Diphosphate => ATP + D-Glucose 1-phosphate; tissue tuber; activated by 2-Phospho-D-glycerate; rate law Activation; pH 7.5, 37 °C; concentration(unknown compound) 1.25e-07 katal l^-1, Vmax 4.35e-06 mol s^-1 g^-1, Activation constant(2-Phospho-D-glycerate) 2.9e-06 M, concentration(Diphosphate) 0.0015 M, concentration(2-Phospho-D-glycerate) 0.002 M, concentration(ADP alpha-D-glucoside) 0.002 M
  - ADP alpha-D-glucoside + Diphosphate => D-Glucose 1-phosphate + ATP; tissue tuber; activated by alpha-Glycerol phosphate; rate law Activation; pH 7.5, 37 °C; Vmax 3.75e-06 mol s^-1 g^-1, Activation constant(alpha-Glycerol phosphate) 0.00039 M, concentration(Diphosphate) 0.0015 M, concentration(unknown compound) 1.25e-07 katal l^-1, concentration(ADP alpha-D-glucoside) 0.002 M, concentration(alpha-Glycerol phosphate) 0.002 M
  - Diphosphate + ADP alpha-D-glucoside => D-Glucose 1-phosphate + ATP; tissue tuber; activated by D-Ribose 5-phosphate; rate law Activation; pH 7.5, 37 °C; concentration(ADP alpha-D-glucoside) 0.002 M, concentration(unknown compound) 1.25e-07 katal l^-1, Activation constant(D-Ribose 5-phosphate) 0.00028 M, Vmax 3.1e-06 mol s^-1 g^-1, concentration(Diphosphate) 0.0015 M, concentration(D-Ribose 5-phosphate) 0.002 M
  - ADP alpha-D-glucoside + Diphosphate => D-Glucose 1-phosphate + ATP; tissue tuber; activated by Glycerate 3-phosphate, 1,4-Dithiothreitol; rate law Michaelis-Menten; pH 7.5, 37 °C; concentration(1,4-Dithiothreitol) 0.005 M, concentration(ADP alpha-D-glucoside) 0.002 M, concentration(unknown compound) 8.333e-08 to 8.334e-07 katal l^-1, concentration(Diphosphate) 0.0001 to 0.0015 M, Vmax 1.217e-05 mol s^-1 g^-1, Km(Diphosphate) 0.0001 M, concentration(Glycerate 3-phosphate) 0.0001 M
  - Diphosphate + ADP alpha-D-glucoside => D-Glucose 1-phosphate + ATP; tissue tuber; activated by 1,4-Dithiothreitol, Glycerate 3-phosphate; rate law Michaelis-Menten; pH 7.5, 37 °C; concentration(ADP alpha-D-glucoside) 0.0002 to 0.002 M, concentration(1,4-Dithiothreitol) 0.005 M, concentration(unknown compound) 8.333e-08 to 8.334e-07 katal l^-1, concentration(Glycerate 3-phosphate) 0.0001 M, concentration(Diphosphate) 0.0015 M, Vmax 1.533e-05 mol s^-1 g^-1, Km(ADP alpha-D-glucoside) 0.00024 M
  - ADP alpha-D-glucoside + Diphosphate => ATP + D-Glucose 1-phosphate; tissue tuber; activated by 1,4-Dithiothreitol